Organism: Homo sapiens
Source: kinase.com, group

Members (63):
1. AGER, CDK1, CDK10, CDK11A, CDK12, CDK13, CDK14, CDK15, CDK16, CDK17, CDK18, CDK19, CDK2, CDK20, CDK3, CDK4, CDK5, CDK6, CDK7, CDK8, CDK9, CDKL1, CDKL2, CDKL3, CDKL4, CDKL5, CILK1, CLK1, CLK2, CLK3, CLK4, CSNK2A1, CSNK2A2, DYRK1A, DYRK1B, DYRK2, DYRK3, DYRK4, GSK3A, GSK3B, HIPK1, HIPK2, HIPK3, HIPK4, MAK, MAPK1, MAPK10, MAPK11, MAPK12, MAPK13
2. MAPK14, MAPK15, MAPK3, MAPK4, MAPK6, MAPK7, MAPK8, MAPK9, MOK, NLK, SRPK1, SRPK2, SRPK3

Category: CMGC